Pathway figure: Detailed kinetic model of glycolysis in Plasmodium falciparum-infected red blood cells for antimalarial drug target identification
Paper: A detailed kinetic model of glycolysis in Plasmodium falciparum-infected red blood cells for antimalarial drug target identification. David D. van Niekerk, et al. J Biol Chem. 2023 Sep;299(9):105111. PMC10474083, F1
Automatic matches of the figure's words to Homo sapiens gene names (unchecked): EN2, EN1, G6PD

Caption: The combined parasite and red blood cell model (dutoit1).Orange blocks show enzyme-catalyzed reactions, blue circles are the metabolites (each has an ODE), green circles represent the fixed metabolites for the steady state version of the model. A–F, the metabolic pathways in the red blood cell ((A) glycolysis; (B) PPP; (C) 2,3-BPG shunt; (D) hemoglobin binding; (E) glutathione oxidation and non-glycolytic NADH consumption; (F) magnesium binding) and (G) the glycolytic pathway in the parasite). Note the linking of the parasite metabolism to that of the red blood cell via the glucose transporter (GLCtr - reaction 55) and lactate and pyruvate transporters (LACtr – reaction 69; PYRtr – reaction 68).
